Curated chemical-gene interactions, Comparative Toxicogenomics Database
Organism: Canis lupus familiaris

Effects on cell and tissue processes:
- the compound results in decreased regulation of heart rate, in Cardiovascular System (PMID 648586)

Compound: Dextroamphetamine (MeSH D003913)
